MNXR180996: (4-hydroxyphenyl)ethan-1-one,NADPH:oxygen oxidoreductase (ester-forming)

Reaction: NADH + 4'-hydroxyacetophenone + O2 = 4-hydroxyphenylacetate + NAD(+) + H2O
Mass and charge balanced.
Compounds:
- NADH (MNXM10; chebi:57945), C21H27N7O14P2, charge -2, SMILES NC(=O)C1=CN([C@@H]2O[C@H](COP(=O)([O-])OP(=O)([O-])OC[C@H]3O[C@@H](N4C=NC5=C4N=CN=C5N)[C@H](O)[C@@H]3O)[C@@H](O)[C@H]2O)C=CC1
- 4'-hydroxyacetophenone (MNXM2614; chebi:28032), C8H8O2, charge 0, SMILES CC(=O)C1=CC=C(O)C=C1
- O2 (MNXM735438; chebi:15379), O2, charge 0, SMILES O=O
- 4-hydroxyphenylacetate (MNXM735208; chebi:48999), C8H7O3, charge -1, SMILES O=C([O-])CC1=CC=C(O)C=C1
- NAD(+) (MNXM8; chebi:57540), C21H26N7O14P2, charge -1, SMILES NC(=O)C1=CC=C[N+]([C@@H]2O[C@H](COP(=O)([O-])OP(=O)([O-])OC[C@H]3O[C@@H](N4C=NC5=C4N=CN=C5N)[C@H](O)[C@@H]3O)[C@@H](O)[C@H]2O)=C1
- H2O (WATER; mnx:WATER), H2O, charge 0, SMILES [H]O[H]
EC numbers: 1.14.13.84 (4-hydroxyacetophenone monooxygenase)

The same reaction in each source database:
- ModelSEED rxn35621 ((4-hydroxyphenyl)ethan-1-one,NADPH:oxygen oxidoreductase (ester-forming); 1.14.13.84-RXN.c.metaexp.NAD_NADH; 4-hydroxyacetophenone monooxygenase; HAPMO): NADH + O2 + 4'-Hydroxyacetophenone = H2O + NAD + 4-Hydroxyphenylacetate
